Reaction: S-adenosyl-L-homocysteine (MNXM1102167) + H(+) (MNXM1) + caffeine (MNXM680) = S-adenosyl-L-methionine (MNXM1363767) + theobromine (MNXM905)
Mass and charge balanced.
Compounds:
- S-adenosyl-L-homocysteine (MNXM1102167; chebi:57856), C14H20N6O5S, charge 0, SMILES NC1=NC=NC2=C1N=CN2[C@@H]1O[C@H](CSCC[C@H]([NH3+])C(=O)[O-])[C@@H](O)[C@H]1O
- H(+) (MNXM1; mnx:PROTON), H, charge 1, SMILES [H+]
- caffeine (MNXM680; chebi:27732), C8H10N4O2, charge 0, SMILES CN1C=NC2=C1C(=O)N(C)C(=O)N2C
- S-adenosyl-L-methionine (MNXM1363767; chebi:59789), C15H23N6O5S, charge 1, SMILES C[S+](CC[C@H]([NH3+])C(=O)[O-])C[C@H]1O[C@@H](N2C=NC3=C2N=CN=C3N)[C@H](O)[C@@H]1O
- theobromine (MNXM905; chebi:28946), C7H8N4O2, charge 0, SMILES CN1C=NC2=C1C(=O)NC(=O)N2C

The same reaction in each source database:
- KEGG: S-Adenosyl-L-methionine + Theobromine <=> S-Adenosyl-L-homocysteine + Caffeine
- MetaCyc: S-adenosyl-L-methionine + theobromine => H+ + caffeine + S-adenosyl-L-homocysteine
- Rhea: theobromine + S-adenosyl-L-methionine = caffeine + S-adenosyl-L-homocysteine + H(+)
- ModelSEED: S-Adenosyl-L-methionine + Theobromine = S-Adenosyl-homocysteine + H+ + Caffeine

Names: S-adenosyl-L-methionine:3,7-dimethylxanthine N1-methyltransferase; 3N-methyltransferase; CCS1; DXMT; R07920; S-adenosyl-L-methionine:3,7-dimethylxanthine 1-N-methyltransferase; caffeine synthase; dimethylxanthine methyltransferase
EC numbers: 2.1.1.160 (caffeine synthase)
Source identifiers: KEGG R07920, MetaCyc RXN-7599, Rhea 20944, ModelSEED rxn07710
MetaNetX MNXR196069
